Organism: Gallus gallus (Chicken)

Sub-pathway: putrescine from L-ornithine
Step 1 of 1: Ornithine decarboxylase, gene ODC1, UniProt P27118, EC 4.1.1.17
  L-ornithine + H(+) = putrescine + CO2 [RHEA:22964]
  Cofactors: pyridoxal 5'-phosphate
  Regulation: Inhibited by antizymes (AZs) in response to polyamine levels. AZs inhibit the assembly of the functional homodimer by binding to ODC monomers and targeting them for ubiquitin-independent proteolytic destruction by the 26S proteasome.
  Function: Catalyzes the first and rate-limiting step of polyamine biosynthesis that converts ornithine into putrescine, which is the precursor for the polyamines, spermidine and spermine. Polyamines are essential for cell proliferation and are implicated in cellular processes, ranging from DNA replication to apoptosis.

Pathway: putrescine biosynthesis via L-ornithine pathway (amine and polyamine biosynthesis) in Gallus gallus (Chicken).
